Pathway figure: Model for Cbk1 and Bck2 function with regard to CWI pathway signaling
Paper: Cbk1 kinase and Bck2 control MAP kinase activation and inactivation during heat shock. Venkata K. Kuravi, et al. Mol Biol Cell. 2011 Dec 15;22(24):4892-4907. PMC3237631, F10
Candidate Homo sapiens genes, from OCR of the figure and alias matching: HSP90AB1, RIMS1, TRAP1, HSP90B1

Caption: Model for Cbk1 and Bck2 function with regard to CWI pathway signaling. There are two distinct roles for Cbk1 and Bck2 in CWI-pathway signaling: 1) Cbk1 promotes Mpk1 activation via Bck2 during stress-dependent CWI activation. Cbk1 and Bck2 function after MAPKK-dependent Mpk1 phosphorylation, similar to Knr4 and the chaperone Hsp90. 2) Cbk1, Bck2, and the MAPK phosphatase Sdp1 cooperatively function to inactivate Mpk1 during heat shock adaptation. During heat shock, but not other CWI-activating stresses, Bck2 and Sdp1 localize to mitochondria and other cytoplasmic puncta, where they are sequestered from Mpk1. During heat shock adaptation, Cbk1 mediates the release of Bck2 and Sdp1 phosphatase from mitochondria/cytoplasmic puncta, leading to Mpk1 dephosphorylation and inactivation.
